Pathway figure: PI3K/Akt/mTOR pathway in lung cancer; oncogenic alterations, therapeutic opportunities, challenges, and a glance at the application of nanoparticles
Paper: The PI3K/Akt/mTOR pathway in lung cancer; oncogenic alterations, therapeutic opportunities, challenges, and a glance at the application of nanoparticles. Mohammad-Javad Sanaei, et al. Transl Oncol. 2022 Apr;18:101364. PMC8850794, F1
Text mining of the figure suggests these Homo sapiens genes: BAS, PTEN, MDM2, FOXO1, MTOR
Text mining of the figure suggests these Mus musculus genes: Bas, Pten, Mdm2, Foxo1, ras, Mtor

Caption: An overview of the PI3K/Akt/mTOR signaling pathway. The PI3K axis is initiated by the interaction of a ligand with an RTK that results in the separation of p110α (the catalytic subunit) from p85 (the regulatory subunit). An alternative way is the activation of a GPCR. After the initiation step, p110α catalyzes the conversion of PIP2 to PIP3. Upon PIP3 generation, this molecule per se could phosphorylate Akt directly and/or recruit the PDK1. Then, PDK1 and mTORC1 mediate the phosphorylation and activation of Akt together. By activating mTOR and consequently S6K, Akt could stimulate cell growth. This kinase inhibits FOXO1 and activates NF-κB which therefore suppresses the apoptosis process. Moreover, Akt could inhibit the function of p53 indirectly via activating MDM2. On the other hand, PTEN suppresses the PIP3-dependent processes and consequently restricts cell survival, growth, and proliferation.
